Propidium
Mus musculus, Comparative Toxicogenomics Database, MeSH D011419

Interactions in context:
- Propidium binds to and results in decreased activity of ACHE protein (PMID 27238725)
- Propidium promotes the reaction [Dichlorvos results in increased phosphorylation of ACHE protein] (PMID 10421444)
- Propidium promotes the reaction [haloxon results in increased phosphorylation of ACHE protein] (PMID 10421444)
- Propidium promotes the reaction [Paraoxon results in increased phosphorylation of ACHE protein] (PMID 10421444)

Effects on cell and tissue processes:
- [[1-palmitoyl-2-lysophosphatidylcholine results in increased susceptibility to Adenosine Triphosphate] which affects xenobiotic transport] which results in increased import of Propidium, in Microglia, Cell Line, Transformed (PMID 17437542)
- [2',3'-dialdehyde ATP affects xenobiotic transport] which results in decreased uptake of Propidium, in Astrocytes, Cells, Cultured (PMID 18942742)
- [Dexamethasone co-treated with Curcumin] inhibits the reaction [[[Ovalbumin co-treated with lipopolysaccharide, Escherichia coli O111 B4] affects xenobiotic transport] which results in increased transport of Propidium], in Lung (PMID 34998855)
- [KN 62 affects xenobiotic transport] which results in decreased uptake of Propidium, in Astrocytes, Cells, Cultured (PMID 18942742)
- [[Ovalbumin co-treated with lipopolysaccharide, Escherichia coli O111 B4] affects xenobiotic transport] which results in increased transport of Propidium, in Lung (PMID 34998855)
- [Phenolsulfonphthalein affects xenobiotic transport] which results in decreased uptake of Propidium, in Astrocytes, Cells, Cultured (PMID 18942742)
- [pyridoxal phosphate-6-azophenyl-2',4'-disulfonic acid affects xenobiotic transport] which affects the uptake of Propidium, in Astrocytes, Cells, Cultured (PMID 18942742)
- [Suramin affects xenobiotic transport] which results in decreased uptake of Propidium, in Astrocytes, Cells, Cultured (PMID 18942742)
